Glycan: (Gal)2 (GlcNAc)2 (LFuc)1
KEGG glycan G12292

Properties
- Mass: 894.8
- Composition: (Gal)2 (GlcNAc)2 (LFuc)1

Cross-references
- CCSD
- GlyTouCan: G38668MS
- JCGGDB: JCGG-STR015936
